ModelSEED biochemistry: compounds

1-(9Z-hexadecenoyl)-2-hexadecanoyl-sn-glycero-3-phosphocholine (cpd41620): formula C40H78NO8P, charge 0; SMILES CCCCCC/C=C\CCCCCCCC(=O)OC[C@H](COP(=O)([O-])OCC[N+](C)(C)C)OC(=O)CCCCCCCCCCCCCCC; InChIKey IPMVHVDAYPUFKH-WYRBGLKBSA-N; synonyms (2R)-2-(hexadecanoyloxy)-3-[(9Z)-hexadec-9-enoyloxy]propyl 2-(trimethylazaniumyl)ethyl phosphate; 1-(9Z-hexadecenoyl)-2-hexadecanoyl-glycero-3-phosphocholine; GPCho(16:1n7/16:0); GPCho(16:1omega7/16:0); PC(16:1(9Z)/16:0); PC(16:1n7/16:0); PC(16:1omega7/16:0); phosphatidylcholine(16:1(9Z)/16:0); ChEBI 89731; reaction: 1-(9Z-hexadecenoyl)-sn-glycero-3-phosphocholine + 1'-[1,2-di-(9Z-octadecenoyl)-sn-glycero-3-phospho]-3'-[1-(9Z-octadecenoyl)-2-hexadecanoyl-sn-glycero-3-phospho]-glycerol <=> 1'-[1,2-di-(9Z-octadecenoyl)-sn-glycero-3-phospho]-3'-[1-(9Z-octadecenoyl)-sn-glycero-3-phospho]-glycerol + 1-(9Z-hexadecenoyl)-2-hexadecanoyl-sn-glycero-3-phosphocholine (rxn56404)
propyl propanoate (cpd41621): formula C6H12O2, charge 0; SMILES CCCOC(=O)CC; InChIKey MCSINKKTEDDPNK-UHFFFAOYSA-N; synonyms Propanoic acid, propyl ester; Propionic acid n-propyl ester; Propionic acid, propyl ester; Propyl ester of propanoic acid; n-Propyl n-propionate; n-Propyl propanoate; n-Propyl propionate; ChEBI 89828; reaction: NADPH + O2 + H+ + 3-hexanone => H2O + NADP + propyl propanoate (rxn53774)
beta-D-galactosyl-(1->4)-[alpha-L-fucosyl-(1->3)]-D-glucose (cpd41622): formula C18H32O15, charge 0; SMILES C[C@@H]1O[C@@H](O[C@H]2[C@H](O[C@@H]3O[C@H](CO)[C@H](O)[C@H](O)[C@H]3O)[C@@H](CO)OC(O)[C@@H]2O)[C@@H](O)[C@H](O)[C@@H]1O; InChIKey WJPIUUDKRHCAEL-YVEAQFMBSA-N; synonyms (2S,3S,4R,5S,6S)-2-{[(2R,3S,4S,5R,6S)-3,5-dihydroxy-2-(hydroxymethyl)-6-{[(2R,3S,4R,5R)-4,5,6-trihydroxy-2-(hydroxymethyl)oxan-3-yl]oxy}oxan-4-yl]oxy}-6-methyloxane-3,4,5-triol; 3-O-fucosyllactose; 6-deoxy-alpha-L-galacto-hexopyranosyl-(1->3)-[beta-D-galacto-hexopyranosyl-(1->4)]-D-gluco-hexopyranose; 6-deoxy-alpha-L-galactopyranosyl-(1->3)-[beta-D-galactopyranosyl-(1->4)]-D-glucopyranose; Fuc(a1-3)[Gal(b1-4)]Glc; O-6-deoxy-alpha-L-galactopyranosyl-(1->3)-O-[beta-D-galactopyranosyl-(1->4)]- D-glucose; WURCS=2.0/3,3,2/[a2122h-1x_1-5][a2112h-1b_1-5][a1221m-1a_1-5]/1-2-3/a4-b1_b3-c1; ChEBI 90065; reaction: LACT + GDP-beta-L-fucose <=> GDP + H+ + beta-D-galactosyl-(1->4)-[alpha-L-fucosyl-(1->3)]-D-glucose (rxn55355)
tricosanoyl-CoA (cpd41624): formula C44H76N7O17P3S, charge -4; SMILES CCCCCCCCCCCCCCCCCCCCCCC(=O)SCCNC(=O)CCNC(=O)[C@H](O)C(C)(C)COP(=O)([O-])OP(=O)([O-])OC[C@H]1O[C@@H](n2cnc3c(N)ncnc32)[C@H](O)[C@@H]1OP(=O)([O-])[O-]; InChIKey GBAQBZWAXMYXRJ-IDCBOFBBSA-J; synonyms C23-CoA(4-); tricosanoyl-coenzyme A(4-); ChEBI 90118; reaction: H+ + tricosanoyl-CoA + oxidized [electron-transfer flavoprotein] <=> Reduced electron-transferring flavoprotein + (2E)-tricosenoyl-CoA (rxn52578)
(2E)-tricosenoyl-CoA (cpd41625): formula C44H74N7O17P3S, charge -4; SMILES CCCCCCCCCCCCCCCCCCCC/C=C/C(=O)SCCNC(=O)CCNC(=O)[C@H](O)C(C)(C)COP(=O)([O-])OP(=O)([O-])OC[C@H]1O[C@@H](n2cnc3c(N)ncnc32)[C@H](O)[C@@H]1OP(=O)([O-])[O-]; InChIKey CAWFROVHOZZJJP-DFNRIUMZSA-J; synonyms (2E)-tricosenoyl-coenzyme A(4-); trans-2-tricosenoyl-CoA(4-); trans-2-tricosenoyl-coenzyme A(4-); ChEBI 90119; reaction: H+ + tricosanoyl-CoA + oxidized [electron-transfer flavoprotein] <=> Reduced electron-transferring flavoprotein + (2E)-tricosenoyl-CoA (rxn52578)
ganglioside GD1a (18:1(4E)/18:0) (cpd41627): formula C84H146N4O39, charge -2; SMILES CCCCCCCCCCCCC/C=C/[C@@H](O)[C@H](CO[C@@H]1O[C@H](CO)[C@@H](O[C@@H]2O[C@H](CO)[C@H](O[C@@H]3O[C@H](CO)[C@H](O)[C@H](O[C@@H]4O[C@H](CO)[C@H](O)[C@H](O[C@]5(C(=O)[O-])C[C@H](O)[C@@H](NC(C)=O)[C@H]([C@H](O)[C@H](O)CO)O5)[C@H]4O)[C@H]3NC(C)=O)[C@H](O[C@]3(C(=O)[O-])C[C@H](O)[C@@H](NC(C)=O)[C@H]([C@H](O)[C@H](O)CO)O3)[C@H]2O)[C@H](O)[C@H]1O)NC(=O)CCCCCCCCCCCCCCCCC; InChIKey RXIWRIRPTSKUTD-BFJDPXHSSA-L; synonyms (2S,3R,4E)-3-hydroxy-2-(octadecanoylamino)octadec-4-en-1-yl 5-acetamido-3,5-dideoxy-D-glycero-alpha-D-galacto-non-2-ulopyranonosyl-(2->3)-[5-acetamido-3,5-dideoxy-D-glycero-alpha-D-galacto-non-2-ulopyranonosyl-(2->3)-beta-D-galactopyranosyl-(1->3)-2-acetamido-2-deoxy-beta-D-galactopyranosyl-(1->4)]-beta-D-galactopyranosyl-(1->4)-beta-D-glucopyranoside; GD1a ganglioside (C18)(2-); alpha-N-acetylneuraminosyl-(2->3)-beta-D-galactosyl-(1->3)-N-acetyl-beta-D-galactosaminyl-(1->4)-[alpha-N-acetylneuraminosyl-(2->3)]-beta-D-galactosyl-(1->4)-beta-D-glucosyl-(1<->1')-N-octadecanoylsphingosine(2-); alpha-Neup5Ac-(2->3)-beta-Galp-(1->3)-beta-GalpNAc-(1->4)-[alpha-Neup5Ac-(2->3)]-beta-Galp-(1->4)-beta-Glcp-(1<->1')-Cer(d18:1/18:0)(2-); ChEBI 90153; reaction: CMP-N-acetylneuraminate + ganglioside GM1 (d18:1(4E)/18:0) <=> CMP + H+ + ganglioside GD1a (18:1(4E)/18:0) (rxn52583)
2-methylhexanoyl-CoA (cpd41628): formula C28H44N7O17P3S, charge -4; SMILES CCCCC(C)C(=O)SCCNC(=O)CCNC(=O)[C@H](O)C(C)(C)COP(=O)([O-])OP(=O)([O-])OC[C@H]1O[C@@H](n2cnc3c(N)ncnc32)[C@H](O)[C@@H]1OP(=O)([O-])[O-]; InChIKey QZBBWKARTWOCMU-CRVKRRNDSA-J; synonyms 2-methylcaproyl-CoA(4-); 2-methylcaproyl-coenzyme A(4-); 2-methylhexanoyl-coenzyme A(4-); ChEBI 90156; reaction: H+ + 2-methylhexanoyl-CoA + oxidized [electron-transfer flavoprotein] <=> Reduced electron-transferring flavoprotein + 2-methylhexenoyl-CoA (rxn52587)
2-methylhexenoyl-CoA (cpd41629): formula C28H42N7O17P3S, charge -4; SMILES CCCC=C(C)C(=O)SCCNC(=O)CCNC(=O)[C@H](O)C(C)(C)COP(=O)([O-])OP(=O)([O-])OC[C@H]1O[C@@H](n2cnc3c(N)ncnc32)[C@H](O)[C@@H]1OP(=O)([O-])[O-]; InChIKey MIAFVRYGHZDNEJ-TYHXJLICSA-J; synonyms 2-methylhexenoyl-coenzyme A(4-); ChEBI 90157; reaction: H+ + 2-methylhexanoyl-CoA + oxidized [electron-transfer flavoprotein] <=> Reduced electron-transferring flavoprotein + 2-methylhexenoyl-CoA (rxn52587)
a beta-D-3-sulfogalactosyl-(1->4)-beta-D-glucosyl-(1<->1')-ceramide (cpd41630): formula C16H26NO16R2S, charge -1; SMILES *C(=O)N[C@@H](CO[C@@H]1O[C@H](CO)[C@@H](O[C@@H]2O[C@H](CO)[C@H](O)[C@H](OS(=O)(=O)[O-])[C@H]2O)[C@H](O)[C@H]1O)[C@@H](*)O; synonyms sulfated glycosphingolipid SM2(1-); ChEBI 90163; reaction: H2O + N-acetyl-beta-D-galactosaminyl-(1->4)-beta-D-3-sulfogalactosyl-(1->4)-beta-D-glucosyl-(1<->1')-ceramide <=> N-Acetyl-beta-D-galactosamine + a beta-D-3-sulfogalactosyl-(1->4)-beta-D-glucosyl-(1<->1')-ceramide (rxn52588)
N-acetyl-beta-D-galactosaminyl-(1->4)-beta-D-3-sulfogalactosyl-(1->4)-beta-D-glucosyl-(1<->1')-ceramide (cpd41631): formula C24H39N2O21R2S, charge -1; SMILES *C(=O)N[C@@H](CO[C@@H]1O[C@H](CO)[C@@H](O[C@@H]2O[C@H](CO)[C@H](O[C@@H]3O[C@H](CO)[C@H](O)[C@H](O)[C@H]3NC(C)=O)[C@H](OS(=O)(=O)[O-])[C@H]2O)[C@H](O)[C@H]1O)[C@@H](*)O; ChEBI 90164; reaction: H2O + N-acetyl-beta-D-galactosaminyl-(1->4)-beta-D-3-sulfogalactosyl-(1->4)-beta-D-glucosyl-(1<->1')-ceramide <=> N-Acetyl-beta-D-galactosamine + a beta-D-3-sulfogalactosyl-(1->4)-beta-D-glucosyl-(1<->1')-ceramide (rxn52588)
prostaglandin E2 1-glyceryl ester (cpd41633): formula C23H38O7, charge 0; SMILES CCCCC[C@H](O)/C=C/[C@H]1[C@H](O)CC(=O)[C@@H]1C/C=C\CCCC(=O)OCC(O)CO; InChIKey RJXVYMMSQBYEHN-LVXZDWGESA-N; synonyms 1-(9,15-Dioxo-11alpha-hydroxy-(5Z,13E)-prostadienoyl)-glycerol; 2,3-dihydroxypropyl (5Z,11alpha,13E,15S)-11,15-dihydroxy-9-oxoprosta-5,13-dien-1-oate; Prostaglandin PGE(,2) 1-glycerol; Prostaglandin PGE2 1-glyceryl ester; ChEBI 90230; reaction: H2O + prostaglandin E2 1-glyceryl ester => H+ + Glycerol + Dinoprostone (rxn52593)
prostaglandin F2alpha 1-glyceryl ester (cpd41634): formula C23H40O7, charge 0; SMILES CCCCC[C@H](O)/C=C/[C@@H]1[C@@H](C/C=C\CCCC(=O)OCC(O)CO)[C@@H](O)C[C@H]1O; InChIKey NWKPOVHSHWJQNI-OMVDPNNKSA-N; synonyms 2,3-dihydroxypropyl (5Z,9alpha,11alpha,13E,15S)-9,11,15-trihydroxyprosta-5,13-dien-1-oate; ChEBI 90233; reaction: H2O + prostaglandin F2alpha 1-glyceryl ester => H+ + Glycerol + PGF2a (rxn52594)
a ganglioside GD1alpha (cpd41635): formula C52H82N4O39R2, charge -2; SMILES *C(=O)N[C@@H](CO[C@@H]1O[C@H](CO)[C@@H](O[C@@H]2O[C@H](CO)[C@H](O[C@@H]3O[C@H](CO[C@]4(C(=O)[O-])C[C@H](O)[C@@H](NC(C)=O)[C@H]([C@H](O)[C@H](O)CO)O4)[C@H](O)[C@H](O[C@@H]4O[C@H](CO)[C@H](O)[C@H](O[C@]5(C(=O)[O-])C[C@H](O)[C@@H](NC(C)=O)[C@H]([C@H](O)[C@H](O)CO)O5)[C@H]4O)[C@H]3NC(C)=O)[C@H](O)[C@H]2O)[C@H](O)[C@H]1O)[C@@H](*)O; synonyms GD1alpha(2-); alpha-Neup5Ac-(2->3)-beta-D-Galp-(1->3)-[alpha-Neup5Ac-(2->6)]-beta-D-GalpNAc-(1->4)-beta-D-Galp-(1->4)-beta-D-Glcp-(1<->1')-Cer(2-); ChEBI 90246; reaction: CMP-N-acetylneuraminate + ganglioside GM1b <=> CMP + H+ + a ganglioside GD1alpha (rxn52596)
ganglioside Fuc-GA1 (cpd41636): formula C36H60N2O27R2, charge 0; SMILES *C(=O)N[C@@H](CO[C@@H]1O[C@H](CO)[C@@H](O[C@@H]2O[C@H](CO)[C@H](O[C@@H]3O[C@H](CO)[C@H](O)[C@H](O[C@@H]4O[C@H](CO)[C@H](O)[C@H](O)[C@H]4O[C@@H]4O[C@@H](C)[C@@H](O)[C@@H](O)[C@@H]4O)[C@H]3NC(C)=O)[C@H](O)[C@H]2O)[C@H](O)[C@H]1O)[C@@H](*)O; synonyms alpha-L-Fucp-(1->2)-beta-D-Galp-(1->3)-beta-D-GalpNAc-(1->4)-beta-D-Galp-(1->4)-beta-D-Glcp-Cer; fucosyl GA1; fucosyl asialo-GM1; ChEBI 90262; reaction: GDP-beta-L-fucose + ganglioside GA1 <=> GDP + H+ + ganglioside Fuc-GA1 (rxn52597)
ganglioside Fuc-GD1b (cpd41637): formula C58H92N4O43R2, charge -2; SMILES *C(=O)N[C@@H](CO[C@@H]1O[C@H](CO)[C@@H](O[C@@H]2O[C@H](CO)[C@H](O[C@@H]3O[C@H](CO)[C@H](O)[C@H](O[C@@H]4O[C@H](CO)[C@H](O)[C@H](O)[C@H]4O[C@@H]4O[C@@H](C)[C@@H](O)[C@@H](O)[C@@H]4O)[C@H]3NC(C)=O)[C@H](O[C@]3(C(=O)[O-])C[C@H](O)[C@@H](NC(C)=O)[C@H]([C@H](O)[C@@H](CO)O[C@]4(C(=O)[O-])C[C@H](O)[C@@H](NC(C)=O)[C@H]([C@H](O)[C@H](O)CO)O4)O3)[C@H]2O)[C@H](O)[C@H]1O)[C@@H](*)O; synonyms alpha-L-Fucp-(1->2)-beta-D-Galp-(1->3)-beta-D-GalpNAc-(1->4)-[alpha-Neup5Ac-(2->8)-alpha-Neup5Ac-(2->3)]-beta-D-Galp-(1->4)-beta-D-Glcp-(1<->1')-ceramide(2-); fucosyl GD1b(2-); ChEBI 90265; reaction: GDP-beta-L-fucose + ganglioside GD1b <=> GDP + H+ + ganglioside Fuc-GD1b (rxn52598)
III(4)-a-Fuc-Lc4Cer(d18:1(4E)) (cpd41638): formula C51H89N2O27R, charge 0; SMILES *C(=O)N[C@@H](CO[C@@H]1O[C@H](CO)[C@@H](O[C@@H]2O[C@H](CO)[C@H](O)[C@H](O[C@@H]3O[C@H](CO)[C@@H](O[C@@H]4O[C@@H](C)[C@@H](O)[C@@H](O)[C@@H]4O)[C@H](O[C@@H]4O[C@H](CO)[C@H](O)[C@H](O)[C@H]4O)[C@H]3NC(C)=O)[C@H]2O)[C@H](O)[C@H]1O)[C@H](O)/C=C/CCCCCCCCCCCCC; synonyms beta-D-Galp-(1->3)-[alpha-L-Fucp-(1->4)]-beta-D-GlcpNAc-(1->3)-beta-D-Galp-(1->4)-beta-D-Glcp-(1<->1')-Cer; beta-D-galactosyl-(1->3)-[alpha-L-fucosyl-(1->4)]-N-acetyl-beta-D-glucosaminyl-(1->3)-beta-D-galactosyl-(1->4)-beta-D-glucosyl-(1<->1')-N-acylsphingosine; ChEBI 90292; reaction: Lc4Cer + GDP-beta-L-fucose <=> GDP + H+ + III(4)-a-Fuc-Lc4Cer(d18:1(4E)) (rxn52599)
acyl-3-O-[alpha-D-galactosyl-(1->6)-beta-D-galactosyl]-sn-glycerol (cpd41639): formula C15H26O13R2, charge 0; SMILES *OC[C@H](CO[C@@H]1O[C@H](CO[C@H]2O[C@H](CO)[C@H](O)[C@H](O)[C@H]2O)[C@H](O)[C@H](O)[C@H]1O)O*; ChEBI 90310; reaction: H2O + 1,2-diacyl-3-O-[alpha-D-galactosyl-(1->6)-beta-D-galactosyl]-sn-glycerol <=> Carboxylic acid + H+ + acyl-3-O-[alpha-D-galactosyl-(1->6)-beta-D-galactosyl]-sn-glycerol (rxn52609)